MNXR118780: reaction in the MetaNetX namespace

Reaction: D-glucose + (20S)-ginsenoside Rh1 = ginsenoside Rf + H2O
Mass and charge balanced.
Compounds:
- D-glucose (MNXM1364061; chebi:4167), C6H12O6, charge 0, SMILES OC[C@H]1OC(O)[C@H](O)[C@@H](O)[C@@H]1O
- (20S)-ginsenoside Rh1 (MNXM727606; chebi:142487), C36H62O9, charge 0, SMILES CC(C)=CCC[C@](C)(O)[C@H]1CC[C@]2(C)[C@@H]1[C@H](O)C[C@@H]1[C@@]3(C)CC[C@H](O)C(C)(C)[C@@H]3[C@@H](O[C@@H]3O[C@H](CO)[C@@H](O)[C@H](O)[C@H]3O)C[C@]12C
- ginsenoside Rf (MNXM726322; chebi:67986), C42H72O14, charge 0, SMILES CC(C)=CCC[C@](C)(O)[C@H]1CC[C@]2(C)[C@@H]1[C@H](O)C[C@@H]1[C@@]3(C)CC[C@H](O)C(C)(C)[C@@H]3[C@@H](O[C@@H]3O[C@H](CO)[C@@H](O)[C@H](O)[C@H]3O[C@@H]3O[C@H](CO)[C@@H](O)[C@H](O)[C@H]3O)C[C@]12C
- H2O (WATER; mnx:WATER), H2O, charge 0, SMILES [H]O[H]

The same reaction in each source database:
- MetaCyc RXN-14584: ginsenoside Rf + H2O = ginsenoside Rh1 + D-glucopyranose
- ModelSEED rxn40494: H2O + Ginsenoside Rf = D-Glucose + ginsenoside Rh1
